Relations of Homo sapiens CAPZA1 in Comparative Toxicogenomics Database, through Pathway Commons
This database curates links between chemicals and genes. Its gene-to-gene pairs are inferred by rule, often only because both genes are linked to the same chemical, so the cited papers may not show a direct effect.

CAPZA1 has its expression controlled by FGF2 [PMID 37664457].
CAPZA1 has its state changed by AQP7 [PMID 11972053, 32406909]; AQP9 [PMID 11972053, 19341753, 32406909]; AS3MT [PMID 28537708, 32406909]; CTSL [PMID 23968587, 32406909]; GSTO1 [PMID 16930657, 32406909]; PNP [PMID 12928150, 19248796, 32406909]; SLCO1B1 [PMID 16479312, 32406909].
CAPZA1 is affected by (+)-catechin [PMID 24763279]; 17beta-hydroxy-17-methylestra-4,9,11-trien-3-one [PMID 17152098]; 2,3,7,8-tetrachlorodibenzodioxine [PMID 21570461, 22574217, 34747641]; Aflatoxin B2 alpha [PMID 30157460]; FR900359 [PMID 37730182]; acetylsalicylic acid [PMID 15928584]; acrolein [PMID 32699268]; all-trans-retinoic acid [PMID 17051635, 33167477]; alpha-pinene [PMID 32699268]; aristolochic acid A [PMID 33212167]; arsenite(3-) [PMID 32406909]; bisphenol A [PMID 29275510, 30816183, 34947998, 37567409]; bisphenol F [PMID 34186270]; cadmium dichloride [PMID 18560533, 24527689]; diallyl trisulfide [PMID 16344271]; dicrotophos [PMID 28302478]; hydrogen peroxide [PMID 21179406]; ivermectin [PMID 32959892]; lead(0) [PMID 28903495]; microcystin RR [PMID 19111056]; ochratoxin A [PMID 31276768]; ozone [PMID 32699268, 35430440]; sodium arsenite [PMID 12377979]; theophylline [PMID 16083514]; valproic acid [PMID 29154799].
CAPZA1 is affected by volatile organic compound [PMID 32699268].
CAPZA1 is in a complex with G3BP1.